Progress in the molecular understanding of central regulation of body weight by estrogens.
Progress in the molecular understanding of central regulation of body weight by estrogens. Kenji Saito, et al. Obesity (Silver Spring). 2015 May;23(5):919-926. PMC4414873, F2

(A-B) ERα located on the cytomembrane (A) and/or ERα located in the cytosol (B) can regulate rapid signaling pathways, including activating the PI3K/Akt pathway and inhibiting the AMPK pathway. (C) ERα in the nucleus may act as a classic nuclear receptor and regulate targeted gene transcription via directly binding to the EREs. (D) Nuclear ERα can also form complex with other nuclear receptors (NR) or transcription factors (TF) to regulate gene transcription via an ERE-independent mechanism. While mechanisms described in grey boxes (A) and (C) have been excluded by observations from MOER and NERKI mouse models, respectively, contributions of cytosolic ERα-initiated rapid signals (B) and ERα-initiated ERE-independent gene transcription (D) in body weight control have not been directly tested.
